A biosynthetic gene cluster
Organism: Brevibacillus laterosporus (NCBI taxon 1465)
Biosynthetic class: NRPS, Type I
Locus: KY810815.1
Annotation: completeness unknown, quality questionable.

Genes, in cluster order
- ATY37606.1: BreA. predicted role: transport
- ATY37607.1: BreB. predicted role: transport
- ATY37608.1: BreC. predicted role: biosynthetic; domain order Condensation_Starter - AMP-binding - PCP - Epimerization - TIGR01720 - Condensation_DCL - AMP-binding - PCP - Epimerization - TIGR01720 - Condensation_DCL - AMP-binding - PCP - Epimerization - TIGR01720 - Condensation_DCL - AMP-binding - PCP - Epimerization - TIGR01720 - Condensation_DCL - AMP-binding - PCP - Condensation_LCL - AMP-binding - PCP - Condensation_LCL - AMP-binding - PCP - Epimerization - TIGR01720 - Condensation_DCL - AMP-binding - PCP - Condensation_LCL - AMP-binding - PCP - Condensation_LCL
- ATY37609.1: BreD. predicted role: biosynthetic; domain order AMP-binding - PCP - Condensation_LCL - AMP-binding - PCP - Condensation_LCL - AMP-binding - PCP - Thioesterase
- ATY37610.1: BreE. predicted role: transport
- ATY37611.1: BreF
- ATY37612.1: BreG. predicted role: biosynthetic, additional; domains Fer2_4
- ATY37613.1: BreH
- ATY37614.1: BreI. predicted role: transport
- ATY37615.1: BreJ. predicted role: biosynthetic, additional; domain order PKS_ER
- ATY37616.1: BreK

Assembly line
Modules named Unk have no recorded position, so they may be out of order or listed twice.
Module Unk01 on ATY37608.1 (NRPS type1): adenylation selecting asparagine [Structure-based inference; Mass spectrometry; Sequence-based prediction]
Module Unk02 on ATY37608.1 (NRPS type1): adenylation selecting phenylalanine [Structure-based inference; Mass spectrometry; Sequence-based prediction]
Module Unk03 on ATY37608.1 (NRPS type1): adenylation selecting tyrosine [Structure-based inference; Mass spectrometry; Sequence-based prediction]
Module Unk04 on ATY37608.1 (NRPS type1): adenylation selecting ornithine [Structure-based inference; Mass spectrometry; Sequence-based prediction]
Module Unk05 on ATY37608.1 (NRPS type1): adenylation selecting ornithine [Structure-based inference; Mass spectrometry; Sequence-based prediction]
Module Unk06 on ATY37608.1 (NRPS type1): adenylation selecting glycine [Structure-based inference; Mass spectrometry; Sequence-based prediction]
Module Unk07 on ATY37608.1 (NRPS type1): adenylation selecting ornithine [Structure-based inference; Mass spectrometry; Sequence-based prediction]
Module Unk08 on ATY37608.1 (NRPS type1): adenylation selecting tyrosine [Structure-based inference; Mass spectrometry; Sequence-based prediction]
Module Unk09 on ATY37608.1 (NRPS type1): adenylation selecting threonine [Structure-based inference; Mass spectrometry; Sequence-based prediction]
Module Unk10 on ATY37609.1 (NRPS type1): adenylation selecting isoleucine [Structure-based inference; Mass spectrometry; Sequence-based prediction]
Module Unk11 on ATY37609.1 (NRPS type1): adenylation selecting glycine [Structure-based inference; Mass spectrometry; Sequence-based prediction]
Module Unk12 on ATY37609.1 (NRPS type1): adenylation selecting serine [Structure-based inference; Mass spectrometry; Sequence-based prediction]

References: PMID 30115920

This cluster makes brevicidine (MIBiG BGC0001536).

Compounds
- brevicidine